Architecture of the proposed informed monotone neural network with knowledge distillation
An informed monotone neural network for multi-stage chronic kidney disease prediction with integrated GFR estimation. Bikram Pratim Bhuyan, et al. Sci Rep. 2026;16(NA). PMC13223281, F3

Architecture of the proposed informed monotone neural network with knowledge distillation. Teacher Pathway: A calibrated CatBoost ensemble (700 trees, depth 6) produces probability distributions softened via temperature scaling (/documentclass[12pt]{minimal} /usepackage{amsmath} /usepackage{wasysym} /usepackage{amsfonts} /usepackage{amssymb} /usepackage{amsbsy} /usepackage{mathrsfs} /usepackage{upgreek} /setlength{/oddsidemargin}{-69pt} /begin{document}$$T^* = 3.0$$/end{document}) to generate soft targets /documentclass[12pt]{minimal} /usepackage{amsmath} /usepackage{wasysym} /usepackage{amsfonts} /usepackage{amssymb} /usepackage{amsbsy} /usepackage{mathrsfs} /usepackage{upgreek} /setlength{/oddsidemargin}{-69pt} /begin{document}$$/tilde{p}_i$$/end{document}. Student Network: Input features /documentclass[12pt]{minimal} /usepackage{amsmath} /usepackage{wasysym} /usepackage{amsfonts} /usepackage{amssymb} /usepackage{amsbsy} /usepackage{mathrsfs} /usepackage{upgreek} /setlength{/oddsidemargin}{-69pt} /begin{document}$$/textbf{x}_i /in /mathbb {R}^{13}$$/end{document} pass through a stem layer and /documentclass[12pt]{minimal} /usepackage{amsmath} /usepackage{wasysym} /usepackage{amsfonts} /usepackage{amssymb} /usepackage{amsbsy} /usepackage{mathrsfs} /usepackage{upgreek} /setlength{/oddsidemargin}{-69pt} /begin{document}$$D=8$$/end{document} residual blocks (with skip connections and dropout), producing shared representation /documentclass[12pt]{minimal} /usepackage{amsmath} /usepackage{wasysym} /usepackage{amsfonts} /usepackage{amssymb} /usepackage{amsbsy} /usepackage{mathrsfs} /usepackage{upgreek} /setlength{/oddsidemargin}{-69pt} /begin{document}$$/textbf{h}_D$$/end{document}. Two task heads branch from /documentclass[12pt]{minimal} /usepackage{amsmath} /usepackage{wasysym} /usepackage{amsfonts} /usepackage{amssymb} /usepackage{amsbsy} /usepackage{mathrsfs} /usepackage{upgreek} /setlength{/oddsidemargin}{-69pt} /begin{document}$$/textbf{h}_D$$/end{document}: a CORN ordinal classifier outputting stage probabilities /documentclass[12pt]{minimal} /usepackage{amsmath} /usepackage{wasysym} /usepackage{amsfonts} /usepackage{amssymb} /usepackage{amsbsy} /usepackage{mathrsfs} /usepackage{upgreek} /setlength{/oddsidemargin}{-69pt} /begin{document}$$/hat{p}_i$$/end{document}, and a linear head for eGFR estimation /documentclass[12pt]{minimal} /usepackage{amsmath} /usepackage{wasysym} /usepackage{amsfonts} /usepackage{amssymb} /usepackage{amsbsy} /usepackage{mathrsfs} /usepackage{upgreek} /setlength{/oddsidemargin}{-69pt} /begin{document}$$/hat{g}_i$$/end{document}. Composite Loss: /documentclass[12pt]{minimal} /usepackage{amsmath} /usepackage{wasysym} /usepackage{amsfonts} /usepackage{amssymb} /usepackage{amsbsy} /usepackage{mathrsfs} /usepackage{upgreek} /setlength{/oddsidemargin}{-69pt} /begin{document}$$/mathcal {L}_{/text {CORN}}$$/end{document} (ordinal CE, /documentclass[12pt]{minimal} /usepackage{amsmath} /usepackage{wasysym} /usepackage{amsfonts} /usepackage{amssymb} /usepackage{amsbsy} /usepackage{mathrsfs} /usepackage{upgreek} /setlength{/oddsidemargin}{-69pt} /begin{document}$$/lambda _{CE}=0.6$$/end{document}), /documentclass[12pt]{minimal} /usepackage{amsmath} /usepackage{wasysym} /usepackage{amsfonts} /usepackage{amssymb} /usepackage{amsbsy} /usepackage{mathrsfs} /usepackage{upgreek} /setlength{/oddsidemargin}{-69pt} /begin{document}$$/mathcal {L}_{/text {KD}}$$/end{document} (KL divergence, /documentclass[12pt]{minimal} /usepackage{amsmath} /usepackage{wasysym} /usepackage{amsfonts} /usepackage{amssymb} /usepackage{amsbsy} /usepackage{mathrsfs} /usepackage{upgreek} /setlength{/oddsidemargin}{-69pt} /begin{document}$$/lambda _{KD}=0.3$$/end{document}), /documentclass[12pt]{minimal} /usepackage{amsmath} /usepackage{wasysym} /usepackage{amsfonts} /usepackage{amssymb} /usepackage{amsbsy} /usepackage{mathrsfs} /usepackage{upgreek} /setlength{/oddsidemargin}{-69pt} /begin{document}$$/mathcal {L}_{/text {Huber}}$$/end{document} (eGFR loss, /documentclass[12pt]{minimal} /usepackage{amsmath} /usepackage{wasysym} /usepackage{amsfonts} /usepackage{amssymb} /usepackage{amsbsy} /usepackage{mathrsfs} /usepackage{upgreek} /setlength{/oddsidemargin}{-69pt} /begin{document}$$/beta =0.12$$/end{document}), and /documentclass[12pt]{minimal} /usepackage{amsmath} /usepackage{wasysym} /usepackage{amsfonts} /usepackage{amssymb} /usepackage{amsbsy} /usepackage{mathrsfs} /usepackage{upgreek} /setlength{/oddsidemargin}{-69pt} /begin{document}$$/mathcal {L}_{/text {mono}}$$/end{document} (monotonicity penalty enforcing /documentclass[12pt]{minimal} /usepackage{amsmath} /usepackage{wasysym} /usepackage{amsfonts} /usepackage{amssymb} /usepackage{amsbsy} /usepackage{mathrsfs} /usepackage{upgreek} /setlength{/oddsidemargin}{-69pt} /begin{document}$$/partial /hat{s}//partial /text {Scr} /ge 0$$/end{document}, /documentclass[12pt]{minimal} /usepackage{amsmath} /usepackage{wasysym} /usepackage{amsfonts} /usepackage{amssymb} /usepackage{amsbsy} /usepackage{mathrsfs} /usepackage{upgreek} /setlength{/oddsidemargin}{-69pt} /begin{document}$$/alpha =0.1$$/end{document})

Possible Homo sapiens genes, matched automatically to the figure's text: HP, EGFR, KL
